L-leucine biosynthesis in Bacillus caldotenax

Class: Amino-acid biosynthesis

Sub-pathway: L-leucine from 3-methyl-2-oxobutanoate
Step 3 of 4: 3-isopropylmalate dehydrogenase, gene leuB, UniProt P05644, EC 1.1.1.85
  (2R,3S)-3-isopropylmalate + NAD(+) = 4-methyl-2-oxopentanoate + CO2 + NADH [RHEA:32271]
  Cofactors: Mg(2+), Mn(2+)
  Location: Cytoplasm
  Function: Catalyzes the oxidation of 3-carboxy-2-hydroxy-4-methylpentanoate (3-isopropylmalate) to 3-carboxy-4-methyl-2-oxopentanoate. The product decarboxylates to 4-methyl-2 oxopentanoate (By similarity).
